# xpf regulon

Organism: Bacillus subtilis subsp. subtilis str. 168
Source: Abasy Atlas

Activated targets (27):
- xhlA (BSU12790), phage-like element PBSX protein XhlA: weak evidence
- xhlB (BSU12800), holin: weak evidence
- xkdG (BSU12610), phage-like element PBSX protein XkdG: weak evidence
- xkdF (BSU12600), phage-like element PBSX protein XkdF: weak evidence
- xkdE (BSU12590), phage-like element PBSX protein XkdE: weak evidence
- xkdK (BSU12650), phage-like element PBSX protein XkdK: weak evidence
- xkdJ (BSU12640), phage-like element PBSX protein XkdJ: weak evidence
- xkdI (BSU12630), phage-like element PBSX protein XkdI: weak evidence
- xkdH (BSU12620), phage-like element PBSX protein XkdH: weak evidence
- xkdO (BSU12680), phage-like element PBSX protein XkdO: weak evidence
- xkdM (BSU12660), phage-like element PBSX protein XkdM: weak evidence
- xkdS (BSU12720), phage-like element PBSX protein XkdS: weak evidence
- xkdR (BSU12710), phage-like element PBSX protein XkdR: weak evidence
- xkdQ (BSU12700), phage-like element PBSX protein XkdQ: weak evidence
- xkdP (BSU12690), phage-like element PBSX protein XkdP: weak evidence
- xkdW (BSU12760), phage-like element PBSX protein XkdW: weak evidence
- xkdV (BSU12750), phage-like element PBSX protein XkdV: weak evidence
- xkdU (BSU12740), phage-like element PBSX protein XkdU: weak evidence
- xkdT (BSU12730), phage-like element PBSX protein XkdT: weak evidence
- xkdX (BSU12770), phage-like element PBSX protein XkdX: weak evidence
- xkzA (BSU12749), hypothetical protein: weak evidence
- xkzB (BSU12672), hypothetical protein: weak evidence
- xtmB (BSU12580), PBSX phage terminase large subunit: weak evidence
- xtmA (BSU12570), PBSX phage terminase small subunit: weak evidence
- xepA (BSU12780), phage-like element PBSX protein XepA: weak evidence
- xlyA (BSU12810), N-acetylmuramoyl-L-alanine amidase XlyA: weak evidence
- BSU12671, phage PBSX; conserved hypothetical protein: weak evidence

Regulator gene: BSU12560, phage PBSX; putative RNA polymerase PBSX sigma factor-like
